Nitrogen Metabolism in Escherichia coli str. K-12 substr. W3110
Subsystem of iY75_1357, a genome-scale metabolic model of Escherichia coli str. K-12 substr. W3110. It holds 13 reactions and 16 genes.

reaction | equation | compartment | EC | gene rule | PMID
42A12BOOXpp: 4-(2-Aminoethyl)-1,2-benzenediol:oxygen oxidoreductase(deaminating)(flavin-containing) | Dopamine + H2O + O2 -> 3,4-Dihydroxyphenylacetaldehyde + Hydrogen peroxide + Ammonium | periplasm | 1.4.3.4, 1.4.9.2, 1.4.3.21, 1.4.99.4 | tynA | -
ALLTN: Allantoinase | Allantoin + H2O -> Allantoate + H+ | cytosol | 3.5.2.5 | Y7U_RS02620 | -
NHFRBO: NADH:flavorubredoxin oxidoreductase | H+ + NADH + 2 Nitric oxide -> H2O + Nitrous oxide + NAD+ | cytosol | 1.7.1.14 | Y7U_RS14085 and Y7U_RS14090 | -
PEAMNOpp: Phenethylamine oxidase | H2O + O2 + Phenethylamine -> Hydrogen peroxide + Ammonium + Phenylacetaldehyde | periplasm | 1.4.3.4, 1.4.3.22, 1.4.3.21, 1.4.3.6 | tynA | -
NODOx: Nitric oxide dioxygenase | NADH + 2 Nitric oxide + 2 O2 -> H+ + NAD+ + 2 Nitrate | cytosol | 1.14.12.17 | Y7U_RS13300 | -
NO3R2bpp: Nitrate reductase (Menaquinol-8) (periplasm) | Menaquinol 8 [cytosol] + Nitrate [periplasm] -> H2O [periplasm] + Menaquinone 8 [cytosol] + Nitrite [periplasm] | several | 1.7.99.4 | (napB and Y7U_RS11525) and Y7U_RS11505 | -
NTRIR3pp: Nitrite Reductase (Ubiquinole-8, periplasm) | 2 H+ [periplasm] + Nitrite [periplasm] + 3 Ubiquinol-8 [cytosol] -> 2 H2O [periplasm] + Ammonium [periplasm] + 3 Ubiquinone-8 [cytosol] | several | - | nrfA and Y7U_RS21165 and Y7U_RS21170 and Y7U_RS21175 | -
NTRIR4pp: Nitrite Reductase (Menaquinole-8, periplasm) | 2 H+ [periplasm] + 3 Menaquinol 8 [cytosol] + Nitrite [periplasm] -> 2 H2O [periplasm] + 3 Menaquinone 8 [cytosol] + Ammonium [periplasm] | several | - | nrfA and Y7U_RS21165 and Y7U_RS21170 and Y7U_RS21175 | -
NODOy: Nitric oxide dioxygenase | NADPH + 2 Nitric oxide + 2 O2 -> H+ + NADP+ + 2 Nitrate | cytosol | 1.14.12.17 | Y7U_RS13300 | -
NO3R1bpp: Nitrate reductase (Ubiquinol-8) | Nitrate [periplasm] + Ubiquinol-8 [cytosol] -> H2O [periplasm] + Nitrite [periplasm] + Ubiquinone-8 [cytosol] | several | - | (napB and Y7U_RS11525) and Y7U_RS11505 and napG and napH | -
TYROXDApp: Tyramine:oxygen oxidoreductase(deaminating)(flavin-containing) (periplasm) | H2O + O2 + Tyramine -> 4-Hydroxyphenylacetaldehyde + Hydrogen peroxide + Ammonium | periplasm | 1.4.3.4, 1.4.3.22, 1.4.9.2, 1.4.3.21, 1.4.99.4 | tynA | -
UGLYCH: Ureidoglycolate hydrolase | H2O + 2 H+ + (-)-Ureidoglycolate -> CO2 + Glyoxylate + 2 Ammonium | cytosol | 3.5.3.19, 3.5.1.116 | Y7U_RS02590 | -
CYNTAH: Cyanate aminohydrolase | Cyanate + 3 H+ + Bicarbonate -> 2 CO2 + Ammonium | cytosol | 4.2.1.104 | Y7U_RS01755 | -

Genes: tynA, Y7U_RS02620, Y7U_RS14085, Y7U_RS14090, nrfA, Y7U_RS21165, Y7U_RS21170, Y7U_RS21175, Y7U_RS13300, napB, Y7U_RS11525, Y7U_RS11505, napG, napH, Y7U_RS02590, Y7U_RS01755